Reaction: NADH + decanal = nerol + NAD(+)
Not balanced or not checked.

The same reaction in each source database:
- ModelSEED: NAD + 3 H+ + Nerol = NADH + Decanal

Names: alcohol dehydrogenase [NAD(P)+]; ALCOHOL-DEHYDROGENASE-NADP+-RXN.c.metaexp.CPD-7978_CPD-8490_NAD_NADH; alcohol dehydrogenase [NAD(P)]; alcohol:NAD(P)+ oxidoreductase; aldehyde reductase (NADPH/NADH); retinal reductase; alcohol dehydrogenase [NAD(P)(+)]
EC numbers: 1.1.1.71 (alcohol dehydrogenase [NAD(P)(+)])
Source identifiers: ModelSEED rxn36164
MetaNetX MNXR181491
